Malate
KEGG compound C00711
Also called: Malic acid; 2-Hydroxybutanedioic acid

Properties:
- Formula: C4H6O5
- Exact mass: 134.0215
- Mol weight: 134.09

Comment:
- The name "malate" usually means (S)-Malate.
- Same as: D04843

Cross-references:
- CAS: 617-48-1
- PubChem: 3977
- NIKKAJI: J237.180D
